# NR5A1, nuclear receptor subfamily 5, group A, member 1 (Macaca mulatta)

Lipid-related gene in the LIPID MAPS Proteome Database (LMP014439). Gene ID 694183. UniProt F6RLS9.

Alternate names: nuclear receptor subfamily 5, group A, member 1;
Map Location: chromosome:15
Similarity: Belongs to the nuclear hormone receptor family.
Similarity: Contains nuclear receptor DNA-binding domain.
GO function: chromatin binding (IEA); phospholipid binding (IEA); RNA polymerase II distal enhancer sequence-specific DNA binding transcription factor activity (IEA); sequence-specific DNA binding (IEA); steroid hormone receptor activity (IEA); zinc ion binding (IEA)
GO process: adrenal gland development (IEA); cell differentiation (IEA); hormone metabolic process (IEA); luteinization (IEA); maintenance of protein location in nucleus (IEA); male gonad development (IEA); multicellular organismal aging (IEA); negative regulation of female gonad development (IEA); positive regulation of male gonad development (IEA); positive regulation of transcription from RNA polymerase II promoter (IEA); tissue development (IEA)
GO component: nucleus (IEA)
Domains: Nuclear hormone receptor, ligand-binding; Nuclear hormone receptor, ligand-binding, core; Steroid hormone receptor; Steroidogenic_factor_1; Zinc finger, NHR/GATA-type; Zinc finger, nuclear hormone receptor-type